Organism: Gallus gallus (Chicken)

Member: NEDD8-activating enzyme E1 regulatory subunit, gene NAE1, UniProt Q5ZIE6
  Function: Regulatory subunit of the dimeric UBA3-NAE1 E1 enzyme. E1 activates NEDD8 by first adenylating its C-terminal glycine residue with ATP, thereafter linking this residue to the side chain of the catalytic cysteine, yielding a NEDD8-UBA3 thioester and free AMP. E1 finally transfers NEDD8 to the catalytic cysteine of UBE2M (By similarity). The covalent attachment of NEDD8 to target proteins is known as 'neddylation' and the process is involved in the regulation of cell growth, viability and development.
Member: NEDD8-conjugating enzyme UBE2F, gene UBE2F, UniProt Q5ZKX6, EC 2.3.2.34
  [E1 NEDD8-activating enzyme]-S-[NEDD8 protein]-yl-L-cysteine + [E2 NEDD8-conjugating enzyme]-L-cysteine = [E1 NEDD8-activating enzyme]-L-cysteine + [E2 NEDD8-conjugating enzyme]-S-[NEDD8-protein]-yl-L-cysteine.
  Evidence for the pathway: by similarity

Pathway: protein neddylation (protein modification) in Gallus gallus (Chicken).
